Psmb7 (MGI:MGI:107637)
Organism: Mus musculus
Type: Gene Ontology causal activity model

Other statements:
- Psmb7 (part of proteasome core complex) [direct assay: PMID 20498273]